Causal activity model. Organism: Saccharomyces cerevisiae S288C.

Other statements:
- IRC16 (located in cellular_component) [no data found: GO_REF:0000015]

Gene products: IRC16

Model: enabled by IRC16 Scer